Taurine metabolic process (Human).
Organism: Homo sapiens
Type: Gene Ontology causal activity model

Activities:
1. cysteine dioxygenase activity, enabled by CDO1 [direct assay: PMID 17135237]
   L-cysteine zwitterion => 3-sulfino-L-alanine(1-) [PMID 17135237]
   occurs in: cytosol [PMID 12110289]
   part of: taurine biosynthetic process [PMID 12871209]

2. sulfinoalanine decarboxylase activity, enabled by CSAD [sequence similarity: GO_REF:0000024]
   3-sulfino-L-alanine(1-) => hypotaurine zwitterion [GO_REF:0000024]
   part of: taurine biosynthetic process [GO_REF:0000024]

3. hypotaurine monooxygenase activity, enabled by FMO1 [direct assay: PMID 32156684]
   hypotaurine zwitterion => taurine zwitterion [PMID 32156684]
   part of: taurine biosynthetic process [PMID 32156684]

Gene products: CDO1, CSAD, FMO1